Relations of Homo sapiens TCAF1 in Comparative Toxicogenomics Database, through Pathway Commons
Pathway Commons computed the links between genes from records about chemicals. Many just mean that two genes share a chemical or a treatment in the cited papers.

TCAF1 has its expression controlled by FGF2 [PMID 37664457]; NOG [PMID 27188386]; PPARG [PMID 16197558].
TCAF1 is affected by (+)-catechin [PMID 24763279]; (-)-demecolcine [PMID 23649840]; 14-Deoxy-11,12-didehydroandrographolide [PMID 22101062]; 17beta-estradiol [PMID 19167446, 31614463]; 17beta-hydroxy-5alpha-androstan-3-one [PMID 29581250]; 2,4,6-tribromophenol [PMID 31675489]; 4,4'-sulfonyldiphenol [PMID 31601247]; Cuprizon [PMID 34122009]; Resveratrol [PMID 23557933]; Selenium [PMID 19244175]; Vincristine [PMID 23649840]; Vitamin E [PMID 19244175]; aflatoxin B1 [PMID 27153756]; all-trans-retinoic acid [PMID 23724009, 33167477]; aristolochic acid A [PMID 33212167]; benzatropine [PMID 34122009]; benzo[a]pyrene [PMID 27901495]; cadmium atom [PMID 35301059]; chloropicrin [PMID 26352163, 28476498]; ciglitazone [PMID 16197558]; cisplatin [PMID 27594783]; clozapine [PMID 34122009]; copper(II) sulfate [PMID 19549813]; dorsomorphin [PMID 27188386]; doxorubicin [PMID 29803840].
TCAF1 is affected by entinostat [PMID 26272509, 27188386]; haloperidol [PMID 34122009]; ivermectin [PMID 32959892]; lead(0) [PMID 19921347]; methylparaben [PMID 31745603]; sunitinib [PMID 31533062]; tert-butyl hydroperoxide [PMID 15336504]; testosterone enanthate [PMID 17440010]; torcetrapib [PMID 23228038]; trichostatin A [PMID 24935251, 26272509, 27188386]; valproic acid [PMID 24935251, 28001369, 29154799].